Reaction: 6-Fluoro-4-methylumbelliferone + phosphate = 6-Fluoro-4-methylumbelliferyl phosphate + H2O
Not balanced or not checked.

The same reaction in each source database:
- SABIO-RK: H2O + 6-Fluoro-4-methylumbelliferyl phosphate = Phosphate + 6-Fluoro-4-methylumbelliferone

Names: protein-tyrosine-phosphatase
EC numbers: 3.1.3.48 (protein-tyrosine-phosphatase)
Source identifiers: SABIO-RK 7188
MetaNetX MNXR133262
